A drug

Properties
- Component: Bupleurum root, Pinellia tuber, Scutellaria root, Ginseng, Jujube, Glycyrrhiza, Ginger

Efficacy
- Antiasthmatic, Anti-emetic, Anti-inflammatory, Antipyretic, Liver function improving, Stomachic

This drug is Shosaikoto extract (JP19).
KEGG drug D06985
Also called: Shosaikoto

Classification
- Therapeutic category of drugs in Japan > 5  Crude drugs and Chinese medicine formulations > 52  Traditional Chinese medicines > 520  Traditional Chinese medicines > 5200  Traditional Chinese medicines
- Classification of Japanese OTC drugs > Kampo preparations > 78 Kampo formulas (210 formulas)
- Risk category of Japanese OTC drugs > Second-class OTC drugs > TCM formulas > Shosaikoto
- Traditional Chinese Medicine in Japan > Formulas > Formulas for clearing heat > Formulas for clearing heat
- Drugs listed in the Japanese Pharmacopoeia > Crude drugs

Comment
- Therapeutic category: 5200
- Product: D06985<JP>

Cross-references
- PubChem: 51091327
